Transcription factor: Smurf1 (SMAD specific E3 ubiquitin protein ligase 1)
Species: Mus musculus
Database: TRRUST v2
Content: regulatory links found by sentence-based text mining and checked by hand

Repressed targets (1):
- Smad6 (SMAD family member 6): PMID 17215250
